Complex: HCN3 channel complex
Organism: Homo sapiens
Complex Portal accession: CPX-267
Also called: K+/Na+ hyperpolarization-activated cyclic nucleotide-gated channel 3 complex; Potassium/sodium hyperpolarization-activated cyclic nucleotide-gated channel 3 complex
Assembly: Homotetramer

Hyperpolarization-activated cyclic nucleotide-gated (HCN) ion channel that is activated by membrane hyperpolarization but contrary to other HCN channels, HCN3 is not activated by cAMP (which may even act as a weak inhibitor for the HCN3 channel). Exhibits selectivity for potassium over sodium ions and contributes to the native pacemaker currents in heart (If) and in neurons (Ih). Contrary to other ion-gated channels, HCN channels do not require an accessory unit but depolarisation activity is affected by optional accessory proteins such as TRIP8b (PEX5L, Q8IYB4) or lipids such as phosphatidylinositol-4,5-biphosphate.

Properties: Each HCN3 subunit contains a transmembrane domain (TMD), similar to other voltage-gated K+ channels, and a C-terminal cyclic nucleotide binding domain (CNBD). Tetramerisation is facilitated through the C-terminal linker (between the last TMD and the CNBD) and the CNBD itself.

Gene Ontology: channel activity (GO:0015267); cAMP binding (GO:0030552); sodium ion import across plasma membrane (GO:0098719); cellular response to cAMP (GO:0071320); inward rectifier potassium channel activity (GO:0005242); regulation of heart rate (GO:0086091); regulation of SA node cell action potential (GO:0098907); regulation of membrane depolarization (GO:0003254); voltage-gated sodium channel activity (GO:0005248); HCN channel complex (GO:0098855); potassium ion import across plasma membrane (GO:1990573)

Components:
HCN3 (Potassium/sodium hyperpolarization-activated cyclic nucleotide-gated channel 3, UniProt Q9P1Z3), 4 copies

Ligands: Sodium ion (Na+, CHEBI:29101); Potassium ion (K+, CHEBI:29103)
Rhea reactions: RHEA:34963, RHEA:29463
Reactome: R-HSA-977550
PDB structures: 8io3
Evidence: physical interaction evidence used in manual assertion (ECO:0000353); wwpdb:8inz
References: PMID 19555650, PMID 19181406, PMID 21753018, PMID 22006928, PMID 21358644, PMID 25580535, PMID 38636662